C9orf41: innate immunity interactions
Curated in InnateDB. Organism: Homo sapiens.

- APP physically associates with C9orf41 (physical association). protein array, PMID 21832049